Sodium Oxybate
Homo sapiens, Comparative Toxicogenomics Database, MeSH D012978

Sodium Oxybate results in increased expression of protein:
- GH1 (PMID 9413023)

Interactions in context:
- Cocaine inhibits the reaction [Sodium Oxybate results in increased expression of GH1 protein] (PMID 9413023)
